N-(4-(4-amino-2-ethyl-1H-imidazo(4,5c)quinolin-1-yl)butyl)methanesulfonamide
Homo sapiens, Comparative Toxicogenomics Database, MeSH C523097

N-(4-(4-amino-2-ethyl-1H-imidazo(4,5c)quinolin-1-yl)butyl)methanesulfonamide analog results in increased activity of protein:
- TLR7, TLR8 (PMID 19949061)

N-(4-(4-amino-2-ethyl-1H-imidazo(4,5c)quinolin-1-yl)butyl)methanesulfonamide analog results in increased expression of protein:
- CD274 (PMID 19949061)

Interactions in context:
- chloroquine diphosphate inhibits the reaction [N-(4-(4-amino-2-ethyl-1H-imidazo(4,5c)quinolin-1-yl)butyl)methanesulfonamide analog results in increased expression of CD274 protein] (PMID 19949061)

Effects on cell and tissue processes:
- chloroquine diphosphate inhibits the reaction [N-(4-(4-amino-2-ethyl-1H-imidazo(4,5c)quinolin-1-yl)butyl)methanesulfonamide analog results in increased positive regulation of interferon-alpha production], in Dendritic Cells (PMID 19949061)
- N-(4-(4-amino-2-ethyl-1H-imidazo(4,5c)quinolin-1-yl)butyl)methanesulfonamide analog results in increased positive regulation of interferon-alpha production, in Dendritic Cells (PMID 19949061)
